decreased DNA methylation of tyrosine hydroxylase leads to decreased dopamine
Key event relationship 1620, AOP-Wiki
Upstream event: decreased DNA methylation of tyrosine hydroxylase
Downstream event: decreased dopamine

Part of:
- Epigenetic modification of PPARG leading to adipogenesis (AOP 72)